Organism: Rhodopseudomonas palustris (strain TIE-1)

Member: Bifunctional protein FolD, gene folD (Rpal_0417), UniProt B3QA91, EC 1.5.1.5, 3.5.4.9
  (6R)-5,10-methylene-5,6,7,8-tetrahydrofolate + NADP(+) = (6R)-5,10-methenyltetrahydrofolate + NADPH [RHEA:22812]
  (6R)-5,10-methenyltetrahydrofolate + H2O = (6R)-10-formyltetrahydrofolate + H(+) [RHEA:23700]
  Function: Catalyzes the oxidation of 5,10-methylenetetrahydrofolate to 5,10-methenyltetrahydrofolate and then the hydrolysis of 5,10-methenyltetrahydrofolate to 10-formyltetrahydrofolate.
  Evidence for the pathway: by sequence model

Pathway: tetrahydrofolate interconversion (one-carbon metabolism) in Rhodopseudomonas palustris (strain TIE-1).
